# Gdp/GTP exchange factor required for growth at low temperatures
KEGG ortholog K06681
Symbol: LTE1

Pathways
* Cell cycle - yeast (map04111)

Genes in model organisms
* Saccharomyces cerevisiae (budding yeast): LTE1

References
* Zhao X et al. A role for Lte1p (a low temperature essential protein involved in mitosis) in proprotein processing in the yeast secretory pathway. J Biol Chem 282:1670-8 (2007) PMID:17121813
